TRPA1
Class: voltage-gated ion channel
Family: Transient Receptor Potential channels (TRP)
Genes: human TRPA1; mouse Trpa1; rat Trpa1

Ligands:
- Endogenous: 4-hydroxynonenal (activator, activation, selective; pEC50 4.6; rat; PMID 17684094, 17942735)
- Endogenous: 4-oxo-nonenal (activator, activation, selective; pEC50 5.7; mouse; PMID 18322093)
- Endogenous: H2O2 (activator, activation, selective; pEC50 3.6; mouse; PMID 18322093, 18364033)
- Endogenous: NaHS (activator, activation, selective; pEC50 2.9; mouse; This compound has similar activity at the human TRPA1; PMID 18031925)
- Endogenous: docosahexaenoic acid (activator, activation, selective; pEC50 4.4; rat; This compound has similar activity at human and mouse TRPA1; PMID 22723860)
- Endogenous: methylglyoxal (activator, activation, selective; pEC50 2.5-6.0; human; This compound has similar activity at mouse and rat TRPA1; PMID 22701540, 22740698, 22133672)
- Endogenous: prostaglandin A2 (activator, activation, selective; pEC50 4.6; mouse; PMID 18687886)
- Endogenous: isopentenyl diphosphate (gating inhibitor, inhibition, non-selective; pIC50 5.1; mouse; PMID 20880407)
- Endogenous: resolvin D1 (gating inhibitor, inhibition, non-selective; pIC50 7.2; mouse; PMID 22171045, 20880407)
- Endogenous: resolvin D2 (gating inhibitor, inhibition, non-selective; pIC50 8.7; mouse; PMID 22171045)
- Approved drug: Δ9-tetrahydrocannabinol (activator, agonist, non-selective; pEC50 4.9; human; non-covalent; PMID 14712238)
- Approved drug: (-)-menthol (activator, partial agonist, non-selective; pEC50 4.0-4.5; human; Menthol is also active at the mouse TRPA1, but becomes inhibitory at >100µM; PMID 18815250, 17855602)
- Approved drug: apomorphine (activator, activation; pEC50 5.1; human; Apomorphine blocks TRPA1 at 100µM; PMID 23220749)
- Approved drug: auranofin (activator, activation, selective; pEC50 6.0; human; PMID 23220116)
- Approved drug: cannabidiol (activator, agonist; pEC50 6.3; rat; PMID 32880179)
- Approved drug: flufenamic acid (activator, activation, non-selective; pEC50 3.8; rat; PMID 19888597)
- Approved drug: isoflurane (activator, activation; pEC50 3.7; rat; PMID 18574153)
- Approved drug: nicotine (activator, activation, non-selective; pEC50 4.8; human; non-covalent; PMID 19749751)
- Approved drug: niflumic acid (activator, activation, non-selective; pEC50 3.3; rat; PMID 19888597)
- Approved drug: amiloride (channel blocker, inhibition; pIC50 3.3; mouse; PMID 15843607)
- Approved drug: (-)-menthol (gating inhibitor, antagonist; pIC50 4.2; mouse; PMID 16829128)
- Approved drug: gentamicin (gating inhibitor, antagonist; pIC50 5.2; mouse; PMID 15843607)
- 1'-acetoxychavicol acetate (activator, activation, selective; pEC50 6.8; human; PMID 20699565)
- 1,6-hexamethylene diisocyanate (activator, activation, selective; pEC50 5.6; human; This compound also activates mouse TRPA1; PMID 19036859)
- 2-iodoacetamide (activator, activation, selective; pEC50 3.5; mouse; PMID 17237762)
- 2-pentenal (activator, activation; pEC50 5.3; unknown; PMID 20356305)
- ASP7663 (activator, activation, selective; pEC50 6.3; mouse; PMID 24291101)
- ASP7663 (activator, activation, selective; pEC50 6.3; human; PMID 24291101)
- ASP7663 (activator, activation, selective; pEC50 6.3; rat; PMID 24291101)
- Cd2+ (activator, activation, selective; pEC50 5.8; human; PMID 19416844, 23448290)
- Cd2+ (activator, activation, selective; pEC50 5.7; mouse; PMID 19416844, 23448290)
- Cu2+ (activator, activation, selective; pEC50 5.9; human; PMID 19416844, 23448290)
- Cu2+ (activator, activation, selective; pEC50 6.2; mouse; PMID 19416844, 23448290)
- JT010 (activator, activation, selective; pEC50 9.2; human; PMID 26630251)
- MTSEA (activator, activation, selective; pEC50 2.8; mouse; PMID 17237762)
- N-acetyl-4-benzoquinoneimine (activator, activation, selective; pEC50 5.6; rat; This compound has similar activity at human and mouse TRPA1; PMID 20720158, 22109525)
- NH4Cl (activator, activation, selective; pEC50 2.0; mouse; PMID 19033673)
- NPPB (activator, activation, selective; pEC50 6.5; human; PMID 20226176)
- O3 (activator, activation, selective; pEC50 5.5; human; Ozone has similar activity at mouse TRPA1; PMID 20008466)
- PF-4840154 (activator, activation, selective; pIC50 7.0; rat; PMID 29703838)
- PF-4840154 (activator, activation, selective; pEC50 7.6; human; This compound has similar activity at rat and mouse TRPA1; PMID 21741838)
- URB597 (activator, agonist, non-selective; pEC50 4.6; human; non-covalent; PMID 17314320)
- Zn2+ (activator, activation, selective; pEC50 2.3; mouse; Zinc has similar activity at the human TRPA1; PMID 19202543, 19416844)
- acetaldehyde (activator, activation, selective; pEC50 4.1; human; PMID 17970723)
- acetaldehyde (activator, activation, selective; pEC50 2.9; mouse; PMID 17970723)
- acrolein (activator, agonist, non-selective; pEC50 5.3; human; covalent; PMID 16564016)
- allicin (activator, agonist, non-selective; pEC50 5.1; human; covalent; PMID 16103371)
- allicin (activator, agonist; pEC50 5.9; mouse; PMID 15916949)
- allyl isothiocyanate (activator, activation; pEC50 4.7; mouse; PMID 15046718)
- allyl isothiocyanate (activator, activation; pEC50 5.0; rat; PMID 14712238)
- allyl isothiocyanate (activator, activation; pEC50 4.2; human; PMID 17164327)
- artepillin C (activator, activation, selective; pEC50 5.7; human; PMID 23133611)
- benzoquinone (activator, activation; pEC50 6.4; human; PMID 22109525)
- benzyl bromide (activator, activation, selective; pEC50 4.9; human; This compound also activates mouse TRPA1; PMID 19036859)
- bromoacetone (activator, activation, selective; pEC50 6.0; human; This compound also activates mouse TRPA1; PMID 19036859)
- cannabichromene (activator, agonist; pEC50 7.2; rat; PMID 20356305)
- cannabidiolic acid (activator, agonist; pEC50 4.9; rat; PMID 20356305)
- cannabigerol (activator, agonist; pEC50 6.2; rat; PMID 38408345)
- cannabigeroquinone (activator, agonist; pEC50 5.1; rat; PMID 38408345)
- chlorobenzylidene malononitrile (activator, activation, selective; pEC50 6.7; human; covalent; PMID 18501939)
- chloropicrin (activator, activation, selective; pEC50 6.7; human; This compound also activates mouse TRPA1; PMID 19036859)
- cinnamaldehyde (activator, agonist; pEC50 4.2; mouse; covalent; PMID 15046718)
- crotylaldehyde (activator, activation; pEC50 4.6; rat; PMID 18568077)
- dibenzoxazepine (activator, activation, selective; pEC50 7.2; human; PMID 18501939)
- dibutyl phthalate (activator, activation, non-selective; pEC50 4.6; human; PMID 19135264)
- eugenol (activator, agonist; mouse; PMID 15046718)
- formalin (activator, activation; pEC50 3.4; mouse; covalent. This level of activity is also observed for rat TRPA1; PMID 17686976, 17942735)
- gingerol (activator, agonist; mouse; PMID 15046718)
- icilin (activator, agonist; mouse; non-covalent; PMID 12654248)
- isovelleral (activator, activation; pEC50 6.3; human; This compound is also an activator of mouse TRPA1.; PMID 18550530)
- methyl isocyanate (activator, activation, selective; pEC50 4.6; human; This compound also activates mouse TRPA1; PMID 19036859)
- methyl p-hydroxybenzoate (activator, activation, selective; pEC50 2.4; mouse; PMID 17351650)
- methyl salicylate (activator, agonist; mouse; PMID 15046718)
- morphanthridine (activator, activation, selective; pEC50 7.1; human; PMID 18501939)
- nitrooleic acid (activator, activation, selective; pEC50 5.7; human; This compound has a similar activity at mouse TRPA1; PMID 19171673)
- oleocanthal (activator, activation; pEC50 5.6; human; PMID 21248124)
- omega-chloroacetophenone (activator, activation; pEC50 6.6; human; PMID 18501939)
- phytocannabinoid 6 [PMID: 38408345] (activator, agonist; pEC50 6.0; rat; PMID 38408345)
- polygodial (activator, activation; pEC50 6.4; human; PMID 18550530)
- salirasib (activator, activation, selective; pEC50 5.3; human; PMID 18171730)
- super cinnamaldehyde (activator, activation, selective; pEC50 6.1; mouse; PMID 17237762)
- thymol (activator, activation; pEC50 4.7; human; non-covalent; PMID 18334983)
- nedizantrep (antagonist, inhibition; pIC50 8.0; human)
- A-967079 (channel blocker, inhibition, selective; pIC50 7.2; human; This compoud also acts as a gating inhibitor at the rat and mouse TRPA1.; PMID 21402443)
- AM-0902 (channel blocker, antagonist, selective; pIC50 7.7; human; PMID 26942860)
- AP18 (channel blocker, inhibition, non-selective; pIC50 5.5; human; PMID 18086313)
- GDC-0334 (channel blocker, inhibition, selective; pIC50 8.8; human; PMID 33620419)
- Gd3+ (channel blocker, antagonist; pIC50 7.0; mouse; PMID 15843607)
- ruthenium red (channel blocker, inhibition, non-selective; pIC50 5.5; mouse; PMID 15843607)
- AP18 (gating inhibitor, inhibition; pIC50 5.3; mouse; PMID 18086313)
- AP18 (gating inhibitor, inhibition; pIC50 5.5; human; PMID 18086313)
- HC030031 (gating inhibitor, inhibition; pIC50 5.2; human; PMID 17686976)
- TCS 5861528 (gating inhibitor, inhibition, selective; pIC50 4.8; human; PMID 19512877)
- camphor (gating inhibitor, antagonist; pIC50 4.2; mouse; PMID 16829128)
- AM-0902 (inhibitor, antagonist, selective; pIC50 7.6; rat; PMID 26942860)

Rank order of potency: Isothiocyanates (covalent) and 1,4-dihydropyridines (non-covalent)|4-oxo-nonenal: pEC50 5.7, H2O2 : pEC50 3.6, hypochlorite: EC50 11 ppm (human) and 7 ppm (mouse)|Cooling (<17°C) (disputed) (Human)
Rank order of potency: Isothiocyanates (covalent) and 1,4-dihydropyridines (non-covalent)|4-oxo-nonenal: pEC50 5.7, H2O2 : pEC50 3.6, hypochlorite: EC50 11 ppm (human) and 7 ppm (mouse)|Cooling (<17°C) (disputed) (Mouse)
Rank order of potency: Isothiocyanates (covalent) and 1,4-dihydropyridines (non-covalent)|4-oxo-nonenal: pEC50 5.7, H2O2 : pEC50 3.6, hypochlorite: EC50 11 ppm (human) and 7 ppm (mouse)|Cooling (<17°C) (disputed) (Rat)